Reaction: 1,2-Diacyl-3-O-(beta-D-glucopyranosyl)-sn-glycerol(18:1(9Z)/16:1(9Z)) (MNXM1093044) + UDP (MNXM1102128) = UDP-alpha-D-glucose (MNXM1364019) + 1,2-Diacyl-sn-glycerol (1-(9Z)-octadecenoyl,2-(9Z)-hexadecenoyl, 18:1(9Z)/16:1(9Z)) (MNXM147343)
Not balanced or not checked.

The same reaction in each source database:
- BiGG: H+ + UDP C9H11N2O12P2 + 1,2-Diacyl-3-O-(beta-D-glucopyranosyl)-sn-glycerol(18:1(9Z)/16:1(9Z)) = UDPglucose + 1,2-Diacyl-sn-glycerol (1-(9Z)-octadecenoyl,2-(9Z)-hexadecenoyl, 18:1(9Z)/16:1(9Z))

Names: Monoglucosyldiacylglycerol synthase(18:1(9Z)/16:1(9Z))

Source identifiers: BiGG GLUDGS_OLE_HDE
MetaNetX MNXR157814
